lead nitrate
Bos taurus, Comparative Toxicogenomics Database, MeSH C017461

Lead nitrate results in increased expression of mRNA:
- HSP90B1, HSPA5 (PMID 20071421)

Lead nitrate results in increased expression of protein:
- HSP90B1, HSPA5 (PMID 20071421)

Lead nitrate results in increased phosphorylation of protein:
- ERN1 (PMID 20071421)

Interactions in context:
- Curcumin inhibits the reaction [lead nitrate results in increased expression of HSP90B1 protein] (PMID 20071421)
- pyrazolanthrone inhibits the reaction [lead nitrate results in increased expression of HSP90B1 protein] (PMID 20071421)
- Curcumin inhibits the reaction [lead nitrate results in increased expression of HSPA5 protein] (PMID 20071421)
- HSPA5 protein results in decreased susceptibility to lead nitrate (PMID 20071421)
- pyrazolanthrone inhibits the reaction [lead nitrate results in increased expression of HSPA5 protein] (PMID 20071421)
- [lead nitrate results in increased abundance of Lead] which results in increased expression of SLC39A8 mRNA (PMID 34822840)
